Pathway figure: Cytokine receptor signaling and anti-cytokine therapies
Paper: Histiocyte Society blueprint for hemophagocytic lymphohistiocytosis research: deciphering underlying disease mechanisms to optimize diagnosis and therapy. Lauren K. Meyer, et al. Haematologica. 2025 Nov 01;110(11). PMC12580692, F3
Candidate Homo sapiens genes, from OCR of the figure and alias matching: IL18BP, IL18, IL33, IFNG, IL6R, EPO, TPO, JAK1, JAK2, MYD88, TYK2, JAK3
Candidate Mus musculus genes, from OCR of the figure and alias matching: Il18bp, Il18, Il1, Ifng, Epo, Tpo, Jak1, Jak2, Myd88, Tyk2, Jak3

Caption: Cytokine receptor signaling and anti-cytokine therapies. Multiple inflammatory cytokines activate common downstream signal transduction pathways mediated by MyD88 or the Janus kinases. Targeted inhibitors have been developed that inhibit the activity of individual cytokines, their cell surface receptors, or downstream signal transduction. IL-18BP: interleukin 18 binding protein; IL-1R: interleukin 1 receptor; MyD88: myeloid differentiation primary response 88; IL: interleukin; IFN: interferon; IL-6R: interleukin 6 receptor; G-CSF: granulocyte colony-stimulating factor; EPO: erythropoietin; TPO: thrombopoietin; GM-CSF: granulocyte-monocyte colony-stimulating factor; JAK: Janus kinase; TYK: tyrosine kinase
